iEC55989_1330: Cofactor and Prosthetic Group Biosynthesis (part 1 of 2)
Organism: Escherichia coli 55989
228 reactions and 180 genes.

1. 4-amino-4-deoxychorismate synthase (ADCS), EC 2.6.1.85
   Chorismate + L-Glutamine -> 4-amino-4-deoxychorismate + L-Glutamate  (cytosol)
   Genes: pabA and pabB
   Rhea 11672, 11675; KEGG R01716; MetaNetX MNXR95440

2. 4-aminobenzoate synthase (ADCL), EC 4.1.3.38
   4-amino-4-deoxychorismate -> 4-Aminobenzoate + H+ + Pyruvate  (cytosol)
   Genes: pabC
   Rhea 16201, 16203; KEGG R05553; MetaNetX MNXR95436

3. Dihydropteroate synthase (DHPS2), EC 2.5.1.15
   4-Aminobenzoate + 6-hydroxymethyl-dihydropterin pyrophosphate -> Dihydropteroate + Diphosphate  (cytosol)
   Genes: folP
   Rhea 19950, 19949; KEGG R03067; MetaNetX MNXR140085

4. Dihydrofolate synthase (DHFS), EC 6.3.2.12, 6.3.2.17
   ATP + Dihydropteroate + L-Glutamate -> ADP + 7,8-Dihydrofolate + H+ + Phosphate  (cytosol)
   Genes: folC
   Rhea 23585, 23587; KEGG R02237; MetaNetX MNXR140043

5. Dihydrofolate reductase (DHFR), EC 1.5.1.3
   7,8-Dihydrofolate + H+ + NADPH <-> NADP+ + 5,6,7,8-Tetrahydrofolate  (cytosol)
   Genes: folM or folA
   Rhea 15010, 15009; KEGG R00939; MetaNetX MNXR97401

6. 1-deoxy-D-xylulose 5-phosphate synthase (DXPS), EC 2.2.1.7
   Glyceraldehyde 3-phosphate + H+ + Pyruvate -> CO2 + 1-deoxy-D-xylulose 5-phosphate  (cytosol)
   Genes: dxs
   Rhea 12605, 12607; KEGG R05636; MetaNetX MNXR97831

7. 1-deoxy-D-xylulose reductoisomerase (DXPRIi), EC 1.1.1.267
   1-deoxy-D-xylulose 5-phosphate + H+ + NADPH -> 2-C-methyl-D-erythritol 4-phosphate + NADP+  (cytosol)
   Genes: dxr
   Rhea 13720, 13717; KEGG R05688; MetaNetX MNXR97830

8. 2-C-methyl-D-erythritol 4-phosphate cytidylyltransferase (MEPCT), EC 2.7.7.60
   2-C-methyl-D-erythritol 4-phosphate + CTP + H+ -> 4-(cytidine 5'-diphospho)-2-C-methyl-D-erythritol + Diphosphate  (cytosol)
   Genes: ispD
   Rhea 13430, 13429; KEGG R05633; MetaNetX MNXR96807

9. 4-(cytidine 5'-diphospho)-2-C-methyl-D-erythritol kinase (CDPMEK), EC 2.7.1.148
   4-(cytidine 5'-diphospho)-2-C-methyl-D-erythritol + ATP -> 2-phospho-4-(cytidine 5'-diphospho)-2-C-methyl-D-erythritol + ADP + H+  (cytosol)
   Genes: ispE
   Rhea 18437, 18440; KEGG R05634; MetaNetX MNXR96558

10. 2-C-methyl-D-erythritol 2,4-cyclodiphosphate synthase (MECDPS), EC 4.6.1.12
   2-phospho-4-(cytidine 5'-diphospho)-2-C-methyl-D-erythritol -> 2-C-methyl-D-erythritol 2,4-cyclodiphosphate + CMP  (cytosol)
   Genes: ispF
   Rhea 23864, 23867; KEGG R05637; MetaNetX MNXR101424

11. 2C-methyl-D-erythritol 2,4 cyclodiphosphate dehydratase (MECDPDH5)
   2-C-methyl-D-erythritol 2,4-cyclodiphosphate + 2 Flavodoxin reduced + H+ -> 2 Flavodoxin semi oxidized + 1-hydroxy-2-methyl-2-(E)-butenyl 4-diphosphate + H2O  (cytosol)
   Genes: (fldB and ispG) or (fldA and ispG)
   MetaNetX MNXR101450

12. 1-hydroxy-2-methyl-2-(E)-butenyl 4-diphosphate reductase (dmpp) (DMPPS), EC 1.17.1.2
   1-hydroxy-2-methyl-2-(E)-butenyl 4-diphosphate + H+ + NADH -> Dimethylallyl diphosphate + H2O + NAD+  (cytosol)
   Genes: ispH
   MetaNetX MNXR97524

13. Dimethylallyltranstransferase (DMATT), EC 2.5.1.1
   Dimethylallyl diphosphate + Isopentenyl diphosphate -> Geranyl diphosphate + Diphosphate  (cytosol)
   Genes: ispA
   Rhea 22410, 22409; KEGG R01658; MetaNetX MNXR97512

14. Geranyltranstransferase (GRTT), EC 2.5.1.10
   Geranyl diphosphate + Isopentenyl diphosphate -> Farnesyl diphosphate + Diphosphate  (cytosol)
   Genes: ispA
   Rhea 19361, 19364; KEGG R02003; MetaNetX MNXR99634

15. Heme O synthase (HEMEOS), EC 2.5.1.-
   Farnesyl diphosphate + H2O + Protoheme -> Heme O + Diphosphate  (cytosol)
   Genes: cyoE
   Rhea 28073, 28070; KEGG R07411; MetaNetX MNXR100596

16. Octaprenyl pyrophosphate synthase (OCTDPS), EC 2.5.1.90
   Farnesyl diphosphate + 5 Isopentenyl diphosphate -> All-trans-Octaprenyl diphosphate + 5 Diphosphate  (cytosol)
   Genes: ispB
   Rhea 27801, 27799; KEGG R09248; MetaNetX MNXR102153

17. 1,4-dihydroxy-2-naphthoate octaprenyltransferase (DHNAOT4), EC 2.5.1.74
   1,4-Dihydroxy-2-naphthoate + H+ + All-trans-Octaprenyl diphosphate -> 2-Demethylmenaquinol 8 + CO2 + Diphosphate  (cytosol)
   Genes: menA
   Rhea 30101, 30100; MetaNetX MNXR97408

18. S-adenosylmethione:2-demthylmenaquinole methyltransferase (menaquinone 8) (AMMQLT8), EC 2.1.1.163
   2-Demethylmenaquinol 8 + S-Adenosyl-L-methionine -> S-Adenosyl-L-homocysteine + H+ + Menaquinol 8  (cytosol)
   Genes: ubiE
   Rhea 30064, 30063; MetaNetX MNXR95819

19. Hydroxybenzoate octaprenyltransferase (HBZOPT), EC 2.5.1.39
   4-Hydroxybenzoate + All-trans-Octaprenyl diphosphate -> 3-Octaprenyl-4-hydroxybenzoate + Diphosphate  (cytosol)
   Genes: ubiA
   Rhea 27783, 27785; KEGG R05615; MetaNetX MNXR100566

20. Octaprenyl-hydroxybenzoate decarboxylase (OPHBDC), EC 4.1.1.98
   3-Octaprenyl-4-hydroxybenzoate + H+ -> 2-Octaprenylphenol + CO2  (cytosol)
   Genes: ubiD and ubiX
   Rhea 27778, 27780; KEGG R04986; MetaNetX MNXR102201

21. 2-Octaprenylphenol hydroxylase (OPHHX)
   2-Octaprenylphenol + 0.5 O2 -> 2-Octaprenyl-6-hydroxyphenol  (cytosol)
   Genes: ubiB
   MetaNetX MNXR102203

22. 2-octaprenyl-6-hydroxyphenol methylase (OHPHM), EC 2.1.1.222
   2-Octaprenyl-6-hydroxyphenol + S-Adenosyl-L-methionine -> 2-Octaprenyl-6-methoxyphenol + S-Adenosyl-L-homocysteine + H+  (cytosol)
   Genes: ubiG
   Rhea 27772, 27773; KEGG R04988; MetaNetX MNXR102170

23. 2-octaprenyl-6-methoxyphenol hydroxylase (OMPHHX)
   2-Octaprenyl-6-methoxyphenol + 0.5 O2 -> 2-Octaprenyl-6-methoxy-1,4-benzoquinol  (cytosol)
   Genes: ubiH
   MetaNetX MNXR138671

24. 2-Octaprenyl-6-methoxy-benzoquinol methylase (OMBZLM), EC 2.1.1.201
   2-Octaprenyl-6-methoxy-1,4-benzoquinol + S-Adenosyl-L-methionine -> 2-Octaprenyl-3-methyl-6-methoxy- 1,4-benzoquinol + S-Adenosyl-L-homocysteine + H+  (cytosol)
   Genes: ubiE
   Rhea 27774, 27777; MetaNetX MNXR115030

25. 2-Octaprenyl-3-methyl-6-methoxy-1,4-benzoquinol hydroxylase (OMMBLHX)
   2-Octaprenyl-3-methyl-6-methoxy- 1,4-benzoquinol + 0.5 O2 -> 2-Octaprenyl-3-methyl-5-hydroxy-6-methoxy-1,4-benzoquinol  (cytosol)
   Genes: ubiF
   MetaNetX MNXR138669

26. 3-Dimethylubiquinonol 3-methyltransferase (DMQMT), EC 2.1.1.64
   2-Octaprenyl-3-methyl-5-hydroxy-6-methoxy-1,4-benzoquinol + S-Adenosyl-L-methionine -> S-Adenosyl-L-homocysteine + H+ + Ubiquinol-8  (cytosol)
   Genes: ubiG
   Rhea 28682, 28680; MetaNetX MNXR97527

27. 2-Octaprenyl-3-methyl-6-methoxy-1,4-benzoquinol hydroxylase (anaerobic) (OMMBLHX3)
   2-Octaprenyl-3-methyl-6-methoxy- 1,4-benzoquinol + 2 ATP + 3 H2O + NAD+ -> 2-Octaprenyl-3-methyl-5-hydroxy-6-methoxy-1,4-benzoquinol + 2 ADP + 3 H+ + NADH + 2 Phosphate  (cytosol)
   MetaNetX MNXR138670

28. 2-octaprenyl-6-methoxyphenol hydroxylase (anaerobic) (OMPHHX3)
   2-Octaprenyl-6-methoxyphenol + 2 ATP + 3 H2O + NAD+ -> 2-Octaprenyl-6-methoxy-1,4-benzoquinol + 2 ADP + 3 H+ + NADH + 2 Phosphate  (cytosol)
   MetaNetX MNXR138672

29. 2-Octaprenylphenol hydroxylase (anaerobic) (OPHHX3)
   2-Octaprenylphenol + 2 ATP + 3 H2O + NAD+ -> 2-Octaprenyl-6-hydroxyphenol + 2 ADP + 3 H+ + NADH + 2 Phosphate  (cytosol)
   MetaNetX MNXR102204

30. Undecaprenyl diphosphate synthase (UDCPDPS), EC 2.5.1.31
   Farnesyl diphosphate + 8 Isopentenyl diphosphate -> 8 Diphosphate + Undecaprenyl diphosphate  (cytosol)
   Genes: ispU
   MetaNetX MNXR105043

31. Isopentenyl-diphosphate D-isomerase (IPDDI), EC 5.3.3.2
   Isopentenyl diphosphate <-> Dimethylallyl diphosphate  (cytosol)
   Genes: idi
   Rhea 23286, 23287; KEGG R01123; MetaNetX MNXR100796

32. 1-hydroxy-2-methyl-2-(E)-butenyl 4-diphosphate reductase (ipdp) (IPDPS), EC 1.17.1.2
   1-hydroxy-2-methyl-2-(E)-butenyl 4-diphosphate + H+ + NADH -> H2O + Isopentenyl diphosphate + NAD+  (cytosol)
   Genes: ispH
   MetaNetX MNXR100874

33. 2C-methyl-D-erythritol 2,4 cyclodiphosphate dehydratase (MECDPDH2)
   2-C-methyl-D-erythritol 2,4-cyclodiphosphate + NADH -> 1-hydroxy-2-methyl-2-(E)-butenyl 4-diphosphate + H2O + NAD+  (cytosol)
   Genes: ispG
   MetaNetX MNXR101448

34. Pyridoxine 5'-phosphate synthase (PDX5PS)
   1-deoxy-D-xylulose 5-phosphate + NAD+ + O-Phospho-4-hydroxy-L-threonine -> CO2 + 2 H2O + H+ + NADH + Pyridoxine 5'-phosphate + Phosphate  (cytosol)
   Genes: pdxA and pdxJ
   MetaNetX MNXR102439

35. Pyridoxine 5'-phosphate oxidase (anaerboic (PDX5PO2)
   NAD+ + Pyridoxine 5'-phosphate -> H+ + NADH + Pyridoxal 5'-phosphate  (cytosol)
   MetaNetX MNXR102437

36. D-alanine transaminase (ALATA_D2)
   D-Alanine + Pyridoxal 5'-phosphate -> Pyridoxamine 5'-phosphate + Pyruvate  (cytosol)
   Genes: glyA or ltaE
   Rhea 28565, 28562; KEGG R01147; MetaNetX MNXR95697

37. Hypothetical enyme (HYPOE), EC 3.1.3.74
   H2O + Pyridoxamine 5'-phosphate -> Phosphate + Pyridoxamine  (cytosol)
   Rhea 25135, 25138; KEGG R02494; MetaNetX MNXR100763

38. Pyridoxamine kinase (PYDAMK), EC 2.7.1.35
   ATP + Pyridoxamine -> ADP + H+ + Pyridoxamine 5'-phosphate  (cytosol)
   Genes: pdxK
   Rhea 25104, 25106; KEGG R02493; MetaNetX MNXR103357

39. Pyridoxamine 5'-phosphate oxidase (PYAM5PO), EC 1.4.3.5
   H2O + O2 + Pyridoxamine 5'-phosphate -> Hydrogen peroxide + Ammonium + Pyridoxal 5'-phosphate  (cytosol)
   Genes: pdxH
   Rhea 15818, 15819; KEGG R00277; MetaNetX MNXR103355

40. Alanine transaminase (ALATA_L2)
   L-Alanine + Pyridoxal 5'-phosphate -> Pyridoxamine 5'-phosphate + Pyruvate  (cytosol)
   Genes: ltaE or glyA
   Rhea 30025, 30026; MetaNetX MNXR95699

41. Pyridoxal 5-phosphate phosphatase (PYDXPP), EC 3.1.3.74
   H2O + Pyridoxal 5'-phosphate -> Phosphate + Pyridoxal  (cytosol)
   Genes: cof or yigL or ybhA
   Rhea 20536, 20535; KEGG R00173; MetaNetX MNXR103368

42. Pyridoxal kinase (PYDXK), EC 2.7.1.35
   ATP + Pyridoxal -> ADP + H+ + Pyridoxal 5'-phosphate  (cytosol)
   Genes: pdxY or pdxK
   Rhea 10225, 10227; KEGG R00174; MetaNetX MNXR103361

43. Pyridoxine 5'-phosphate oxidase (PDX5POi), EC 1.4.3.5
   O2 + Pyridoxine 5'-phosphate -> Hydrogen peroxide + Pyridoxal 5'-phosphate  (cytosol)
   Genes: pdxH
   Rhea 15151, 15149; KEGG R00278; MetaNetX MNXR102438

44. Pyridoxine 5-phosphate phosphatase (PDXPP), EC 3.1.3.74
   H2O + Pyridoxine 5'-phosphate -> Phosphate + Pyridoxine  (cytosol)
   Genes: ybhA
   Rhea 25114, 25113; KEGG R01911; MetaNetX MNXR102440

45. Pyridoxine kinase (PYDXNK), EC 2.7.1.35
   ATP + Pyridoxine -> ADP + H+ + Pyridoxine 5'-phosphate  (cytosol)
   Genes: pdxK
   Rhea 25111, 25110; KEGG R01909; MetaNetX MNXR103362

46. Thiazole phosphate synthesis (THZPSN3)
   ATP + Dehydroglycine + 1-deoxy-D-xylulose 5-phosphate + H+ + IscS with bound sulfur + NADPH -> 4-Methyl-5-(2-phosphoethyl)-thiazole + AMP + CO2 + 2 H2O + IscS sulfur acceptor protein + NADP+ + Diphosphate  (cytosol)
   Genes: iscS and thiF and thiH and thiI and thiS
   MetaNetX MNXR104861

47. Thiamine-phosphate diphosphorylase (TMPPP), EC 2.5.1.3
   2-Methyl-4-amino-5-hydroxymethylpyrimidine diphosphate + 4-Methyl-5-(2-phosphoethyl)-thiazole + H+ -> Diphosphate + Thiamin monophosphate  (cytosol)
   Genes: thiE
   Rhea 22328, 22329; KEGG R03223; MetaNetX MNXR104908

48. Thiamine-phosphate kinase (TMPK), EC 2.7.4.16
   ATP + Thiamin monophosphate -> ADP + Thiamine diphosphate  (cytosol)
   Genes: thiL
   Rhea 15913, 15916; KEGG R00617; MetaNetX MNXR104907

49. Thiamin pyrophosphatase (TDP), EC 3.6.1.-, 3.6.1.15
   H2O + Thiamine diphosphate -> H+ + Phosphate + Thiamin monophosphate  (cytosol)
   Genes: ymfB
   Rhea 27998, 28000; KEGG R00615; MetaNetX MNXR104756

50. ThDP adenylyl transferase (ThDPAT), EC 2.7.7
   ADP + H+ + Thiamine diphosphate -> Adenosine thiamine triphosphate + Phosphate  (cytosol)
   Rhea 35246, 35244; MetaNetX MNXR105006

51. ISC Cysteine desulfuration (ICYSDS)
   L-Cysteine + IscS sulfur acceptor protein -> L-Alanine + IscS with bound sulfur  (cytosol)
   Genes: iscS
   MetaNetX MNXR100790

52. 8-amino-7-oxononanoate synthase (AOXSr2), EC 2.3.1.47
   L-Alanine + Pimeloyl-[acyl-carrier protein] -> 8-Amino-7-oxononanoate + Acyl carrier protein + CO2  (cytosol)
   Genes: bioF
   KEGG R10124; MetaNetX MNXR95855

53. Adenosylmethionine-8-amino-7-oxononanoate transaminase (AMAOTr), EC 2.6.1.62
   8-Amino-7-oxononanoate + S-Adenosyl-L-methionine <-> S-Adenosyl-4-methylthio-2-oxobutanoate + 7,8-Diaminononanoate  (cytosol)
   Genes: bioA
   Rhea 16863, 16861; KEGG R03231; MetaNetX MNXR95806

54. Dethiobiotin synthase (DBTS), EC 6.3.3.3
   ATP + CO2 + 7,8-Diaminononanoate -> ADP + Dethiobiotin + 3 H+ + Phosphate  (cytosol)
   Genes: bioD
   Rhea 15807, 15808; KEGG R03182; MetaNetX MNXR97180

55. Biotin synthase (BTS5)
   [2Fe-2S] iron-sulfur cluster + S-Adenosyl-L-methionine + Dethiobiotin -> [2Fe-1S] desulfurated iron-sulfur cluster + Biotin + 5'-Deoxyadenosine + H+ + L-Methionine  (cytosol)
   Genes: bioB
   MetaNetX MNXR96344

56. SUF [2Fe-2S] regeneration (S2FE2SR)
   [2Fe-1S] desulfurated iron-sulfur cluster + ATP + H2O + SufBCD scaffold complex + SufSE with bound sulfur -> ADP + 5 H+ + Phosphate + SufBCD with bound [2Fe-2S] cluster + SufSE sulfur acceptor complex  (cytosol)
   Genes: sufB and sufC and sufD and sufE and sufS
   MetaNetX MNXR104149

57. SUF [2Fe-2S] Synthesis II (S2FE2SS2)
   ATP + FADH2 + 2 Fe2+ + H2O + SufBCD with bound [2Fe-2S] cluster + 2 SufSE with bound sulfur -> ADP + FAD + 7 H+ + Phosphate + SufBCD with two bound [2Fe-2S] clusters + 2 SufSE sulfur acceptor complex  (cytosol)
   Genes: cyaY and sufB and sufC and sufD and sufE and sufS
   MetaNetX MNXR104151

58. SUF [4Fe-4S] Reduction (S4FE4SR)
   FADH2 + 2 H+ + SufBCD with two bound [2Fe-2S] clusters -> FAD + SufBCD with bound [4Fe-4S] cluster  (cytosol)
   Genes: sufB and sufC and sufD
   MetaNetX MNXR104171

59. SUF [4Fe-4S] Transfer (S4FE4ST)
   4 H+ + SufBCD with bound [4Fe-4S] cluster -> [4Fe-4S] iron-sulfur cluster + SufBCD scaffold complex  (cytosol)
   Genes: sufA and sufB and sufC and sufD
   MetaNetX MNXR104172

60. Iron-sulfur cluster damage (peroxide, spontaneous) (FESD1s)
   2 [4Fe-4S] iron-sulfur cluster + Hydrogen peroxide + 2 H+ -> 2 [3Fe-4S] damaged iron-sulfur cluster + 2 Iron (Fe3+) + 2 H2O  (cytosol)
   Genes: none (spontaneous)
   MetaNetX MNXR99585

61. Iron-sulfur cluster repair (FESR)
   [3Fe-4S] damaged iron-sulfur cluster + Fe2+ -> [4Fe-4S] iron-sulfur cluster  (cytosol)
   Genes: ytfE
   MetaNetX MNXR99587

62. Iron-sulfur cluster damage (nitrous oxide, spontaneous) (FESD2s)
   2 [4Fe-4S] iron-sulfur cluster + 2 H+ + 2 Nitric oxide -> 2 [3Fe-4S] damaged iron-sulfur cluster + 2 Iron (Fe3+) + H2O + Nitrous oxide  (cytosol)
   Genes: none (spontaneous)
   MetaNetX MNXR99586

63. Fe(III) reduction (FE3Ri)
   FADH2 + 2 Iron (Fe3+) -> FAD + 2 Fe2+ + 2 H+  (cytosol)
   Genes: fre
   Rhea 30155, 30157; MetaNetX MNXR99524

64. SUF [2Fe-2S] Synthesis (S2FE2SS)
   ATP + FADH2 + 2 Fe2+ + H2O + SufBCD scaffold complex + 2 SufSE with bound sulfur -> ADP + FAD + 7 H+ + Phosphate + SufBCD with bound [2Fe-2S] cluster + 2 SufSE sulfur acceptor complex  (cytosol)
   Genes: cyaY and sufB and sufC and sufD and sufE and sufS
   MetaNetX MNXR104150

65. SUF [2Fe-2S] Transfer (S2FE2ST)
   4 H+ + SufBCD with bound [2Fe-2S] cluster -> [2Fe-2S] iron-sulfur cluster + SufBCD scaffold complex  (cytosol)
   Genes: sufA and sufB and sufC and sufD
   MetaNetX MNXR104152

66. SUF Cysteine desulfuration (SCYSDS)
   L-Cysteine + SufSE sulfur acceptor complex -> L-Alanine + SufSE with bound sulfur  (cytosol)
   Genes: sufE and sufS
   MetaNetX MNXR104298

67. Sirohydrochlorin ferrochelatase (SHCHF), EC 4.99.1.4
   Fe2+ + Sirohydrochlorin -> 3 H+ + Siroheme  (cytosol)
   Genes: cysG
   Rhea 24360, 24361; KEGG R02864; MetaNetX MNXR104375

68. Ferrochelatase (FCLT), EC 4.99.1.1
   Fe2+ + Protoporphyrin -> 2 H+ + Protoheme  (cytosol)
   Genes: hemH
   Rhea 22585, 22586; KEGG R00310; MetaNetX MNXR99471

69. ISC [2Fe-2S] Synthesis (I2FE2SS)
   FADH2 + 2 Fe2+ + 2 IscS with bound sulfur + IscU scaffold protein -> FAD + 6 H+ + 2 IscS sulfur acceptor protein + IscU with bound [2Fe-2S] cluster  (cytosol)
   Genes: cyaY and iscS and iscU
   MetaNetX MNXR100767

70. ISC [2Fe-2S] Synthesis II (I2FE2SS2)
   FADH2 + 2 Fe2+ + 2 IscS with bound sulfur + IscU with bound [2Fe-2S] cluster -> FAD + 6 H+ + 2 IscS sulfur acceptor protein + IscU with two bound [2Fe-2S] clusters  (cytosol)
   Genes: cyaY and iscS and iscU
   MetaNetX MNXR100768

71. ISC [4Fe-4S] Reduction (I4FE4SR)
   FADH2 + 2 H+ + IscU with two bound [2Fe-2S] clusters -> FAD + IscU with bound [4Fe-4S] cluster  (cytosol)
   Genes: iscU
   MetaNetX MNXR100770

72. ISC [4Fe-4S] Transfer (I4FE4ST)
   4 H+ + IscU with bound [4Fe-4S] cluster -> [4Fe-4S] iron-sulfur cluster + IscU scaffold protein  (cytosol)
   Genes: iscA and iscU
   MetaNetX MNXR100771

73. Lipoate synthase (LIPOS)
   [4Fe-4S] iron-sulfur cluster + 2 S-Adenosyl-L-methionine + H+ + NAD+ + Octanoate (protein bound) -> [2Fe-2S] iron-sulfur cluster + 2 5'-Deoxyadenosine + 2 Fe2+ + Lipoate (protein bound) + 2 L-Methionine + NADH  (cytosol)
   Genes: lipA
   MetaNetX MNXR101090

74. 5'-deoxyadenosine nuclosidase (5DOAN)
   5'-Deoxyadenosine + H2O -> 5'-deoxyribose + Adenine  (cytosol)
   Genes: pfs
   Rhea 29862, 29860; MetaNetX MNXR95069

75. ISC [2Fe-2S] regeneration (I2FE2SR)
   [2Fe-1S] desulfurated iron-sulfur cluster + IscS with bound sulfur + IscU scaffold protein -> 4 H+ + IscS sulfur acceptor protein + IscU with bound [2Fe-2S] cluster  (cytosol)
   Genes: iscS and iscU
   MetaNetX MNXR100766

76. ISC [2Fe-2S] Transfer (I2FE2ST)
   4 H+ + IscU with bound [2Fe-2S] cluster -> [2Fe-2S] iron-sulfur cluster + IscU scaffold protein  (cytosol)
   Genes: iscA and iscU
   MetaNetX MNXR100769

77. MoaD sulfuration (nadh, assumed) (MOADSUx)
   IscS with bound sulfur + MoaD Protein with bound AMP + NADH -> AMP + IscS sulfur acceptor protein + MoaD Protein with thiocarboxylate + NAD+  (cytosol)
   Genes: iscS and moaD
   MetaNetX MNXR101682

78. Molybdopterin synthase (MPTS)
   Cyclic pyranopterin monophosphate + Copper + 2 MoaD Protein with thiocarboxylate -> 5 H+ + 2 MoaD Protein with carboxylate + Molybdopterin  (cytosol)
   Genes: moaD and moaE
   MetaNetX MNXR143253

79. Molybdopterin synthase sulfurylase (MPTSS)
   ATP + H+ + MoaD Protein with carboxylate -> MoaD Protein with bound AMP + Diphosphate  (cytosol)
   Genes: moeB
   MetaNetX MNXR101736

80. Molybdopterin adenylyltransferase (MPTAT), EC 2.7.7.75
   ATP + H+ + Molybdopterin -> Adenylated molybdopterin + Diphosphate  (cytosol)
   Genes: mogA
   Rhea 31333, 31334; KEGG R09726; MetaNetX MNXR101730

81. Tungsten bispterin cofactor synthase (BWCOS)
   Adenylated molybdopterin + Tungsten binding cofactor -> AMP + Tungsten bispterin cofactor + Copper  (cytosol)
   Genes: moeA
   MetaNetX MNXR138151

82. Tungsten bispterin guanine dinucleotide synthase (single GDP) (BWCOGDS1)
   Tungsten bispterin cofactor + GTP + H+ -> Tungsten bispterin cofactor mono-guanine dinucleotide + Diphosphate  (cytosol)
   Genes: mobA or (mobA and mobB)
   MetaNetX MNXR96356

83. Tungsten bispterin guanine dinucleotide synthase (BWCOGDS2)
   Tungsten bispterin cofactor mono-guanine dinucleotide + GTP + H+ -> Tungsten bispterin cofactor guanine dinucleotide + Diphosphate  (cytosol)
   Genes: mobA or (mobA and mobB)
   MetaNetX MNXR96357

84. Bis-molybdenum cofactor synthase (BMOCOS)
   Molybdenum cofactor + Adenylated molybdopterin -> AMP + Bis-molybdenum cofactor + Copper  (cytosol)
   Genes: moeA
   MetaNetX MNXR138144

85. Bis-molybdopterin guanine dinucleotide synthase (single GDP) (BMOGDS1)
   Bis-molybdenum cofactor + GTP + H+ -> Bis-molybdopterin mono-guanine dinucleotide + Diphosphate  (cytosol)
   Genes: mobA or (mobA and mobB)
   MetaNetX MNXR96315

86. Bis-molybdopterin guanine dinucleotide synthase (BMOGDS2)
   Bis-molybdopterin mono-guanine dinucleotide + GTP + H+ -> Bis-molybdopterin guanine dinucleotide + Diphosphate  (cytosol)
   Genes: mobA or (mobA and mobB)
   MetaNetX MNXR96316

87. Molybdenum cofactor synthase (MOCOS)
   2 H+ + Molybdate + Adenylated molybdopterin -> AMP + Copper + H2O + Molybdenum cofactor  (cytosol)
   Genes: moeA
   MetaNetX MNXR138626

88. Molybdopterin cytidine dinucleotide synthase (MOCDS)
   CTP + H+ + Molybdenum cofactor -> Molybdopterin cytosine dinucleotide + Diphosphate  (cytosol)
   Genes: ygfJ
   MetaNetX MNXR138625

89. Molybdopterin guanine dinucleotide synthase (MOGDS)
   GTP + H+ + Molybdenum cofactor -> Molybdopterin guanine dinucleotide + Diphosphate  (cytosol)
   Genes: mobA or (mobA and mobB)
   MetaNetX MNXR138629

90. Tungsten pterin cofactor synthase (WCOS)
   2 H+ + Adenylated molybdopterin + Tungstate -> AMP + Copper + H2O + Tungsten binding cofactor  (cytosol)
   Genes: moeA
   MetaNetX MNXR138920

91. Thiazole phosphate synthesis (THZPSN)
   ATP + L-Cysteine + 1-deoxy-D-xylulose 5-phosphate + L-Tyrosine -> 4-Hydroxy-benzyl alcohol + 4-Methyl-5-(2-phosphoethyl)-thiazole + L-Alanine + AMP + CO2 + H2O + H+ + Diphosphate  (cytosol)
   Genes: iscS and thiF and (thiH and thiG) and thiI and thiS
   MetaNetX MNXR104858

92. Gamma-glutamylcysteine synthetase (GLUCYS), EC 6.3.2.2
   ATP + L-Cysteine + L-Glutamate -> ADP + Gamma-L-Glutamyl-L-cysteine + H+ + Phosphate  (cytosol)
   Genes: gshA
   Rhea 13285, 13287; KEGG R00894; MetaNetX MNXR100074

93. Glutathione synthetase (GTHS), EC 6.3.2.3
   ATP + Gamma-L-Glutamyl-L-cysteine + Glycine -> ADP + Reduced glutathione + H+ + Phosphate  (cytosol)
   Genes: gshB
   Rhea 13558, 13557; KEGG R00497; MetaNetX MNXR100450

94. Formaldehyde glutathione ligase (spontaneous) (FALGTHLs), EC 4.4.1.22
   Formaldehyde + Reduced glutathione <-> Hydroxymethylglutathione  (cytosol)
   Genes: none (spontaneous)
   Rhea 22488, 22490; KEGG R06982; MetaNetX MNXR99239

95. Formaldehyde dehydrogenase (FALDH2), EC 1.1.1.284
   Hydroxymethylglutathione + NAD+ <-> S-Formylglutathione + H+ + NADH  (cytosol)
   Genes: frmA
   Rhea 19985, 19987; KEGG R06983; MetaNetX MNXR99237

96. S-Formylglutathione hydralase (SFGTHi), EC 3.1.2.12
   S-Formylglutathione + H2O -> Formate + Reduced glutathione + H+  (cytosol)
   Genes: frmC or frmB
   Rhea 14963, 14964; KEGG R00527; MetaNetX MNXR104357

97. Glutathione oxidoreductase (GTHOr), EC 1.8.1.7
   Oxidized glutathione + H+ + NADPH <-> 2 Reduced glutathione + NADP+  (cytosol)
   Genes: gor
   Rhea 11740, 11743; KEGG R00115; MetaNetX MNXR100098

98. Glutamyl-tRNA synthetase (GLUTRS), EC 6.1.1.17, 6.1.1.24
   ATP + L-Glutamate + TRNA (Glu) -> AMP + L-Glutamyl-tRNA(Glu) + Diphosphate  (cytosol)
   Genes: gltX
   KEGG R05578; MetaNetX MNXR100295

99. Glutamyl-tRNA reductase (GLUTRR), EC 1.2.1.70
   L-Glutamyl-tRNA(Glu) + H+ + NADPH -> L-Glutamate 1-semialdehyde + NADP+ + TRNA (Glu)  (cytosol)
   Genes: hemA
   KEGG R04109; MetaNetX MNXR100294

100. Glutamate-1-semialdehyde aminotransferase (G1SAT), EC 5.4.3.8
   L-Glutamate 1-semialdehyde <-> 5-Amino-4-oxopentanoate  (cytosol)
   Genes: hemL
   Rhea 14265, 14267; KEGG R02272; MetaNetX MNXR99850

101. Porphobilinogen synthase (PPBNGS), EC 4.2.1.24
   2 5-Amino-4-oxopentanoate -> 2 H2O + H+ + Porphobilinogen  (cytosol)
   Genes: hemB
   Rhea 24064, 24066; KEGG R00036; MetaNetX MNXR103095

102. Hydroxymethylbilane synthase (HMBS), EC 2.5.1.61, 4.3.1.8
   H2O + 4 Porphobilinogen -> Hydroxymethylbilane + 4 Ammonium  (cytosol)
   Genes: hemC
   Rhea 13187, 13186; KEGG R00084; MetaNetX MNXR100658

103. Uroporphyrinogen-III synthase (UPP3S), EC 4.2.1.75
   Hydroxymethylbilane -> H2O + Uroporphyrinogen III  (cytosol)
   Genes: hemD
   Rhea 18966, 18968; KEGG R03165; MetaNetX MNXR105139

104. Uroporphyrinogen methyltransferase (UPP3MT), EC 2.1.1.107
   2 S-Adenosyl-L-methionine + Uroporphyrinogen III -> 2 S-Adenosyl-L-homocysteine + Dihydrosirohydrochlorin + H+  (cytosol)
   Genes: hemX or cysG
   Rhea 32462, 32461; KEGG R03194; MetaNetX MNXR105137

105. Sirohydrochlorin dehydrogenase (NAD) (SHCHD2), EC 1.3.1.76
   Dihydrosirohydrochlorin + NAD+ -> H+ + NADH + Sirohydrochlorin  (cytosol)
   Genes: cysG
   Rhea 15613, 15614; KEGG R03947; MetaNetX MNXR104373

106. Sirohydrochlorin cobaltochelatase (DSCLCOCH), EC 4.99.1.3
   Co2+ + Dihydrosirohydrochlorin -> Cobalt-precorrin-2 + 2 H+  (cytosol)
   Genes: cysG
   Rhea 26269, 26270; MetaNetX MNXR97796

107. Uroporphyrinogen decarboxylase (uroporphyrinogen III) (UPPDC1), EC 4.1.1.37
   4 H+ + Uroporphyrinogen III -> 4 CO2 + Coproporphyrinogen III  (cytosol)
   Genes: hemE
   Rhea 19868, 19865; KEGG R03197; MetaNetX MNXR105140

108. Coproporphyrinogen oxidase (O2 required) (CPPPGO), EC 1.3.3.3
   Coproporphyrinogen III + 2 H+ + O2 -> 2 CO2 + 2 H2O + Protoporphyrinogen IX  (cytosol)
   Genes: hemF
   Rhea 18257, 18258; KEGG R03220; MetaNetX MNXR96880

109. Protoporphyrinogen oxidase (aerobic) (PPPGO), EC 1.3.3.4
   1.5 O2 + Protoporphyrinogen IX -> 3 H2O + Protoporphyrin  (cytosol)
   Genes: hemG
   MetaNetX MNXR103128

110. Protoporphyrinogen oxidase (anaerobic) (PPPGO3), EC 1.3.3.4
   3 Fumarate + Protoporphyrinogen IX -> Protoporphyrin + 3 Succinate  (cytosol)
   Genes: hemG
   MetaNetX MNXR103130

111. Oxygen Independent coproporphyrinogen-III oxidase (CPPPGO2), EC 1.3.98.3, 1.3.99.22
   2 S-Adenosyl-L-methionine + Coproporphyrinogen III -> 2 CO2 + 2 5'-Deoxyadenosine + 2 L-Methionine + Protoporphyrinogen IX  (cytosol)
   Genes: hemN
   Rhea 15425, 15427; KEGG R06895; MetaNetX MNXR96881